δ-carotene biosynthesis

Organism: Arabidopsis thaliana
Source: AraCyc 15.0

Identifier: PWY-5946
Pathway class: C40 Carotenoid Biosynthesis
Evidence: experimental
References: PMID 8837512

Summary:
General information: 

Carotenoids with cyclic ends are integral constituents of plants, algae and cyanobacteria photosynthetic reaction centers. Animals, including humans, cannot synthesize carotenoids, although they are an essential source of retinoids and vitamin A. These isoprenoids pigments are lipid-soluble and are involved in a variety of functions including: protection against photooxidative stress through energy-dissipation of excess light absorbed by the antenna pigments; light-harvest for photosynthesis; the prominent lutein, as well as zeaxanthin, are involved in the reduction of cataract and macular degeneration; others are exploited as coloring agents in flowers and fruits to attract pollinators (and in industry as food colorant) and agents of seed dispersal; finally they are precursors for the plant growth hormone abscisic acid and vitamin A (for a succinct review of the applications of carotenoids, see [PMID 15012246]).

Carotenoids are C40 isoprenoids which consist of eight isoprene units and can be divided in two major groups: carotene and xanthophylls. Carotenes are linear or cyclized hydrocarbons such as lycopene, α-carotene and β-carotene. Xanthophylls are oxygenated derivatives (epoxy, keto or hydroxyl groups) of carotenes; for example: lutein, zeaxanthin. The carotenoid composition varies from species to species; the concentration and composition of xanthophylls are affected by light intensity and the accumulation of specific carotenoids in fruit and flower chromoplasts is a highly, developmentally regulated process [PMID 12232210, 8485401]. Important carotenoids variations are observed during fruit ripening (for review, see [PMID 10205893]). Higher plant chloroplasts typically accumulate lutein, β-carotene, violaxanthin and neoxanthin in the thylakoid membrane-bound photosystems [PMID 1885603]. β-Carotene is generally found in the reaction center where it plays a critical photoprotective role by quenching triplet chlorophyll and singlet oxygen, and can undergo rapid degradation during photooxidation. Adjacent to the reaction centers, in the core complex proteins, β-carotene and lutein can be found [PMID 1885603, 8444169]. Finally, the surrounding antenna complexes contain xanthophylls (lutein, violaxanthin and neoxanthin) [PMID 1885603, 8444169]. In the chromoplasts of ripening fruits and flower petals, and in the chloroplasts of senescing leaves, the carotenoids are found in membranes or in oil bodies or other structures within the stroma.

This pathway: 

An important branch-point in the biosynthesis of carotenoids lies in the cyclization of the linear, pink all-trans-lycopene into carotenes with all-β-, all-ε- or mixed β and ε rings. The cyclization reactions are catalyzed by lycopene β- or ε-cyclases. These cyclases all share a conserved amino acid sequence signature and bind dinucleotides such as FAD and NADP [PMID 8837512], but otherwise share little resemblance.

A single cyclization reaction by lycopene ε-cyclase results in the formation of δ-carotene. A second cyclization is performed by lycopene β-cyclase, generating α-carotene. A second cyclization by lycopene ε-cyclase is unlikely, as the ε-cyclase does not seem to be able to add a second ε ring to the monocyclic δ-carotene [PMID 8837512].

It has been postulated that the regulation of ε-cyclase, possibly through control of gene expression, determines xanthophylls composition in leaves and other plant tissues, since its products (δ-carotene) is destined to the α-carotene branch [PMID 10205893].

Reaction steps:
1. all-trans-lycopene => δ-carotene (EC 5.5.1.18; RXN1F-147)
   enzyme: lycopene ε cyclase, encoded by LUT2 (AT5G57030.1); evidence: experimental, PMID 8837512

Genes (1): LUT2
